Computational modeling of cardiovascular response to orthostatic stress (CellML model, repository ModelEngineering/ExplorerSB)

Publication: PMID 11842064

This CellML model runs in both COR and PCEnv to reproduce the published results. The units have been checked and they balance. This is a lumped parameter model for cardiac activation based on the work of Heldt et al. 2002. This CellMl model represents the left ventricle but it can be easily modified to represent left and right atria and both ventricles.
ABSTRACT: The objective of this study is to develop a model of the cardiovascular system capable of simulating the short-term (less than or equal to 5 min) transient and steady-state hemodynamic responses to head-up tilt and lower body negative pressure. The model consists of a closed-loop lumped-parameter representation of the circulation connected to set-point models of the arterial and cardiopulmonary baroreflexes. Model parameters are largely based on literature values. Model verification was performed by comparing the simulation output under baseline conditions and at different levels of orthostatic stress to sets of population-averaged hemodynamic data reported in the literature. On the basis of experimental evidence, we adjusted some model parameters to simulate experimental data. Orthostatic stress simulations are not statistically different from experimental data (two-sided test of significance with Bonferroni adjustment for multiple comparisons). Transient response characteristics of heart rate to tilt also compare well with reported data. A case study is presented on how the model is intended to be used in the future to investigate the effects of post-spaceflight orthostatic intolerance.
The original paper reference is cited below:
Computational modeling of cardiovascular response to orthostatic stress, T. Heldt, E.B. Shim, R.D. Kamm, and R.G. Mark, 2002, Journal of Applied Physiology, 92, 1239-1254. PubMed ID: 11842064

Component Environment
  values: HR = 70 ratepm
  hrf = HR / 60
Component LVTiming
  values: PRint = 0.00012 s
  beattime = realtime - floor(realtime / hrf) * hrf - PRint
Component LVElastanceFunction
  values: Esys = 5.6 elastance, Edia = 0.19 elastance, TsK = 0.35 s
  Ts = TsK * sqrt(1 * hrf)
  E_LV = {Edia + (Esys - Edia) * (1 - cos(pi * time / Ts)) / 2 if time >= 0 and time <= Ts; Edia + (Esys - Edia) * (1 + cos(2 * pi * (time - Ts) / Ts)) / 2 if time < 1.5 * Ts and time >= Ts; otherwise Edia}
Component dummy
  values: dummy = 10
  d(dummy)/dtime = dummy * (-3)